Organism: Homo sapiens

Regulation collected from pathway and interaction resources:
AR (Androgen receptor) regulates transcription of [this gene product] [HTRIdb; PMID 20610535]
FOXP3 (Forkhead box protein P3) regulates transcription of [this gene product] [HTRIdb; PMID 20554955]
Binding partners, no direction known: YWHAB [DOMINO, HINT, IntAct, SPIKE; PMID 15324660, 17353931, 24255178, 33961781, 35271311, 36931259, 17145710]; YWHAG [DOMINO, HINT, HPRD, IntAct, SPIKE; PMID 15324660, 17353931, 33961781, 35271311, 36931259, 17145710]; YWHAQ [HINT, IntAct, SPIKE; PMID 17353931, 33961781, 35271311, 36931259, 17145710]; YWHAZ [HINT, IntAct, SPIKE; PMID 15161933, 33961781, 35271311, 36931259]

Intercellular roles and location: intracellular, transmembrane

Target: DENND4A
Identifier: Q7Z401
Protein name: C-myc promoter-binding protein